EC 1.5.1.43, carboxynorspermidine synthase (SABIO-RK enzyme)
Class: Oxidoreductases > Acting on the CH-NH group of donors > With NAD(+) or NADP(+) as acceptor

Reactions measured:
- H+ + NADPH + L-Aspartate 4-semialdehyde + 1,3-Diaminopropane <-> H2O + NADP+ + Carboxynorspermidine
- NADH + H+ + L-Aspartate 4-semialdehyde + 1,3-Diaminopropane <-> NAD+ + H2O + Carboxynorspermidine